ARID1A (Homo sapiens): relations recorded in PhosphoSitePlus

ARID1A has its phosphorylation controlled by CDK2 [PMID 18847512, 19413330, 19651622, 19690332, 20068231, 20363803 and 26 more].